Organism: Rhizobium meliloti (strain 1021) (Ensifer meliloti) (Sinorhizobium meliloti)

Sub-pathway: pyridoxal 5'-phosphate from pyridoxamine 5'-phosphate
Step 1 of 1: Pyridoxine/pyridoxamine 5'-phosphate oxidase, gene pdxH (R00895), UniProt Q92RH8, EC 1.4.3.5
  pyridoxamine 5'-phosphate + O2 + H2O = pyridoxal 5'-phosphate + H2O2 + NH4(+) [RHEA:15817]
  pyridoxine 5'-phosphate + O2 = pyridoxal 5'-phosphate + H2O2 [RHEA:15149]
  Cofactors: FMN
  Evidence for the pathway: by sequence model

Sub-pathway: pyridoxal 5'-phosphate from pyridoxine 5'-phosphate
Step 1 of 1: Pyridoxine/pyridoxamine 5'-phosphate oxidase, gene pdxH (R00895), UniProt Q92RH8, EC 1.4.3.5
  pyridoxamine 5'-phosphate + O2 + H2O = pyridoxal 5'-phosphate + H2O2 + NH4(+) [RHEA:15817]
  pyridoxine 5'-phosphate + O2 = pyridoxal 5'-phosphate + H2O2 [RHEA:15149]
  Cofactors: FMN
  Function: Catalyzes the oxidation of either pyridoxine 5'-phosphate (PNP) or pyridoxamine 5'-phosphate (PMP) into pyridoxal 5'-phosphate (PLP).
  Evidence for the pathway: by sequence model

Pathway: pyridoxal 5'-phosphate salvage (cofactor metabolism) in Rhizobium meliloti (strain 1021) (Ensifer meliloti) (Sinorhizobium meliloti).
